An enzyme

## Reaction
* L-tyrosine + 2 NADP+ + 2 iodide = 3,5-diiodo-L-tyrosine + 2 NADPH + 2 H+ (overall reaction)
* (1a) L-tyrosine + NADP+ + iodide = 3-iodo-L-tyrosine + NADPH + H+
* (1b) 3-iodo-L-tyrosine + NADP+ + iodide = 3,5-diiodo-L-tyrosine + NADPH + H+

## Reactions in KEGG
* L-Tyrosine + 2 NADP+ + 2 Iodide <=> 3,5-Diiodo-L-tyrosine + 2 NADPH (R10059)
* L-Tyrosine + NADP+ + Iodide <=> 3-Iodo-L-tyrosine + NADPH (R09521)
* 3-Iodo-L-tyrosine + NADP+ + Iodide <=> 3,5-Diiodo-L-tyrosine + NADPH (R09522)

## Substrates
* L-tyrosine; NADP+; iodide; 3-iodo-L-tyrosine

## Products
* 3,5-diiodo-L-tyrosine; NADPH; H+; 3-iodo-L-tyrosine

Name of this enzyme: iodotyrosine deiodinase
EC 1.21.1.1
Class: Oxidoreductases > Catalysing the reaction X-H + Y-H = X-Y > With NAD+ or NADP+ as acceptor
Systematic name: L-tyrosine,iodide:NADP+ oxidoreductase (iodinating)
Also called: iodotyrosine dehalogenase 1; DEHAL1

## Comment
* The enzyme activity has only been demonstrated in the direction of 3-deiodination. Present in a transmembrane flavoprotein. Requires FMN.

## Orthologs
* iodotyrosine deiodinase (IYD, DEHAL1, K17231): human IYD

## History
* EC 1.21.1.1 created 2010 as EC 1.22.1.1, transferred 2015 to EC 1.21.1.1

## References
* Rosenberg IN. Purification of iodotyrosine deiodinase from bovine thyroid. Metabolism 19:785-98 (1970) PMID:4394169
* Gnidehou S et al. Iodotyrosine dehalogenase 1 (DEHAL1) is a transmembrane protein involved in the recycling of iodide close to the thyroglobulin iodination site. FASEB J 18:1574-6 (2004) PMID:15289438
* Friedman JE et al. Iodotyrosine deiodinase is the first mammalian member of the NADH oxidase/flavin  reductase superfamily. J Biol Chem 281:2812-9 (2006) PMID:16316988
* Thomas SR et al. Crystal structure of iodotyrosine deiodinase, a novel flavoprotein responsible for iodide salvage in thyroid glands. J Biol Chem 284:19659-67 (2009) PMID:19436071
